# (D/LAra)1 (D/LAraf)2
KEGG glycan G10098

Properties:
Mass: 414.4
Composition: (D/LAra)1 (D/LAraf)2

Cross-references:
CCSD:
GlyTouCan: G56167RV
JCGGDB: JCGG-STR015164
